MNXR169666: reaction in the MetaNetX namespace

Reaction: (4Z,7Z,10Z,13Z,16Z,19Z)-docosahexaenoate (MNXM7161) + O2 (MNXM735438) = 10-hydroperoxy-(4Z,7Z,11E,13Z,16Z,19Z)-docosahexaenoate (MNXM727335)
Mass and charge balanced.
Compounds:
- (4Z,7Z,10Z,13Z,16Z,19Z)-docosahexaenoate (MNXM7161; chebi:77016), C22H31O2, charge -1, SMILES CC/C=C\C/C=C\C/C=C\C/C=C\C/C=C\C/C=C\CCC(=O)[O-]
- O2 (MNXM735438; chebi:15379), O2, charge 0, SMILES O=O
- 10-hydroperoxy-(4Z,7Z,11E,13Z,16Z,19Z)-docosahexaenoate (MNXM727335; chebi:134057), C22H31O4, charge -1, SMILES CC/C=C\C/C=C\C/C=C\C=C\C(C/C=C\C/C=C\CCC(=O)[O-])OO

The same reaction in each source database:
- Rhea 51340: (4Z,7Z,10Z,13Z,16Z,19Z)-docosahexaenoate + O2 = 10-hydroperoxy-(4Z,7Z,11E,13Z,16Z,19Z)-docosahexaenoate
